Organism: Shigella dysenteriae serotype 1 (strain Sd197)

Member: Bifunctional protein FolD, gene folD (SDY_0281), UniProt Q32JK7, EC 1.5.1.5, 3.5.4.9
  (6R)-5,10-methylene-5,6,7,8-tetrahydrofolate + NADP(+) = (6R)-5,10-methenyltetrahydrofolate + NADPH [RHEA:22812]
  (6R)-5,10-methenyltetrahydrofolate + H2O = (6R)-10-formyltetrahydrofolate + H(+) [RHEA:23700]
  Evidence for the pathway: by sequence model
Member: Serine hydroxymethyltransferase, gene glyA (SDY_2741), UniProt Q32D21, EC 2.1.2.1
  (6R)-5,10-methylene-5,6,7,8-tetrahydrofolate + glycine + H2O = (6S)-5,6,7,8-tetrahydrofolate + L-serine [RHEA:15481]
  Cofactors: pyridoxal 5'-phosphate
  Location: Cytoplasm
  Evidence for the pathway: by sequence model

Pathway: tetrahydrofolate interconversion (one-carbon metabolism) in Shigella dysenteriae serotype 1 (strain Sd197).
